Curated chemical-gene interactions, Comparative Toxicogenomics Database
Organism: Bos taurus

The compound results in decreased activity of protein:
- CEL, LPL (PMID 16449251)

Compound: ethyl octylphosphonofluoridate (MeSH C100419)
